Text mining of the figure suggests these Homo sapiens genes: MRC1, RCN2, GGA1, MED13, NAB2

Caption: Graphical scheme showing cellular processes that are affected by Slt2 through the phosphorylation of the indicated substrates. Cellular processes are grouped by color based on the functional implication of substrate phosphorylation, as in : modulation of signaling through CWI pathway (blue), regulation of other signaling pathways (green), regulation of gene transcription and mRNA transport (yellow), cell cycle control (gray), and undetermined Slt2-dependent phosphorylation role (pink). The hexagons delimited by dashed lines show suggested but not formally proven Slt2-dependent functions (pink), or Slt2-regulated processes for which the specific substrates involved have not yet been identified (white).
Paper: Substrates of the MAPK Slt2: Shaping Yeast Cell Integrity. Gema González-Rubio, et al. J Fungi (Basel). 2022 Apr;8(4):368. PMC9031059, F3
Pathway figure: Substrates of the MAPK Slt2: Shaping Yeast Cell Integrity
